Organism: Bacillus subtilis 168
Source: SubtiWiki

Genes in order:
1. yxkF (BSU_38820): unknown
2. msmX (BSU_38810): multiple sugar ABC transporter (ATP-binding protein)

Repressed by: ccpA

Operon: yxkF to msmX operon
